EC 1.8.7.1: assimilatory sulfite reductase (ferredoxin) (BRENDA) (part 2 of 2)
Reaction: hydrogen sulfide + 3 oxidized ferredoxin + 3 H2O = sulfite + 3 reduced ferredoxin + 6 H+

Protein in Arthrospira platensis: studied in [Koguchi 1988b, Koguchi 1989b]
Natural substrates and products in Arthrospira platensis: sulfite + reduced ferredoxin -> hydrogen sulfide + oxidized ferredoxin + H2O [Koguchi 1988b]
Substrates and products in Arthrospira platensis: S-sulfoglutathione + 6 reduced ferredoxin + 6 H+ -> glutathione persulfide + 6 oxidized ferredoxin + 3 H2O [Koguchi 1989b]; sulfite + reduced ferredoxin -> hydrogen sulfide + oxidized ferredoxin + H2O [Koguchi 1989b]
Cofactors in Arthrospira platensis: siroheme [Koguchi 1988b]
Inhibitors (-) in Arthrospira platensis: azide [Koguchi 1989b]; cyanide [Koguchi 1989b]
KM in Arthrospira platensis: 0.028 mM for sulfite [Koguchi 1988b, Koguchi 1989b]; 0.6 mM for S-Sulfoglutathione [Koguchi 1989b]
Specific activity in Arthrospira platensis: 49 µmol/min/mg [Koguchi 1988b]; 45.4 µmol/min/mg (ferredoxin) [Koguchi 1989b]
Subunits in Arthrospira platensis: dimer (2 * 63000, SDS-PAGE) [Koguchi 1988b]; dimer [Koguchi 1989b]
Molecular weight in Arthrospira platensis: 63000 Da (2 * 63000, SDS-PAGE) [Koguchi 1988b]; 120000 Da (100 mM potassium sulfate, gel filtration) [Koguchi 1988b]; 120000 Da (gel filtration) [Koguchi 1989b]
pH optimum in Arthrospira platensis: 7-8.8 (Tris-phosphate buffer) [Koguchi 1989b]
Temperature optimum in Arthrospira platensis: 25 °C (enzyme assay) [Koguchi 1988b, Koguchi 1989b]

Protein in Mycobacterium tuberculosis: sir (P9WJ03) [Schnell 2005]
Substrates and products in Mycobacterium tuberculosis: NirA has a pronounced preference for sulfite over nitrite as substrate [Schnell 2005]; sulfite + methyl viologen -> sulfide + ? [Schnell 2005]
Cofactors in Mycobacterium tuberculosis: siroheme [Schnell 2005]
Metals and ions in Mycobacterium tuberculosis: [4Fe-4S] center [Schnell 2005]
Specific activity in Mycobacterium tuberculosis: the enzyme has a specific activity of 2.0 units/mg protein [Schnell 2005]
Variants in Mycobacterium tuberculosis: C161A (catalytically impaired mutant, tested in an assay using the nonphysiological electron donor methyl viologen and sulfite as substrate) [Schnell 2005]; C161S (catalytically impaired mutant, tested in an assay using the nonphysiological electron donor methyl viologen and sulfite as substrate) [Schnell 2005]; Y69A (catalytically impaired mutant, tested in an assay using the nonphysiological electron donor methyl viologen and sulfite as substrate) [Schnell 2005]; Y69F (catalytically impaired mutant, tested in an assay using the nonphysiological electron donor methyl viologen and sulfite as substrate) [Schnell 2005]
Subunits in Mycobacterium tuberculosis: monomer (x-ray crystallography) [Schnell 2005]
Crystal structure in Mycobacterium tuberculosis: hanging drop vapour diffusion method using 0.1 M Tris-HCl, pH range 8.2-8.7, 0.2 M MgCl2, and 30% polyethylene glycol 4000 [Schnell 2005]
Cloning in Mycobacterium tuberculosis: expressed in Escherichia coli [Schnell 2005]
Purification in Mycobacterium tuberculosis: Ni2+-nitrilotriacetic acid affinity matrix and Q-Sepharose column chromatography [Schnell 2005]
Application in Mycobacterium tuberculosis: medicine (potential target for the development of antituberculosis agents) [Schnell 2005]
Names used in Mycobacterium tuberculosis: ferredoxin-dependent sulfite reductase [Schnell 2005]; NirA [Schnell 2005]; siroheme- and [Fe4-S4]-dependent NirA [Schnell 2005]

Protein in Glycine max: studied in [Chi-Ham 2002]
Reaction and mechanism in Glycine max: hydrogen sulfide + 3 oxidized ferredoxin + 3 H2O = sulfite + 3 reduced ferredoxin + 6 H+ (extracted protein probably dual function as a major constituent of the organellar nucleoid and as the redox enzyme ferredoxin-sulfite reductase) [Chi-Ham 2002]
Natural substrates and products in Glycine max: sulfite + reduced ferredoxin + 6 H+ -> sulfide + oxidized ferredoxin + 3 H2O (sulfur assimilation for cysteine and methionine biosynthesis) [Chi-Ham 2002]
Cofactors in Glycine max: Ferredoxin [Chi-Ham 2002]
Localisation in Glycine max: chloroplast [Chi-Ham 2002]; chloroplast nucleoid [Chi-Ham 2002]
Source tissue in Glycine max: cell culture [Chi-Ham 2002]; culture supernatant [Chi-Ham 2002]
Post-translational modification in Glycine max: no modification [Chi-Ham 2002]
Subunits in Glycine max: ? * 68000, probably partially processed to a 63000 Da species, SDS-PAGE [Chi-Ham 2002]; dimer (2 * 68000, SDS-PAGE) [Chi-Ham 2002]
Molecular weight in Glycine max: 68000 Da (2 * 68000, SDS-PAGE) [Chi-Ham 2002]; 68000 Da (? * 68000, probably partially processed to a 63000 Da species, SDS-PAGE) [Chi-Ham 2002]
Purification in Glycine max: phenyl-sepharosa column, DNA cellulose column [Chi-Ham 2002]
Names used in Glycine max: DCP68 [Chi-Ham 2002]; ferredoxin:sulfite reductase [Chi-Ham 2002]; sulfite reductase [Chi-Ham 2002]

Protein in Methanocaldococcus jannaschii: studied in [Johnson 2005]
Substrates and products in Methanocaldococcus jannaschii: sulfite + reduced coenzyme F420 -> sulfide + oxidized coenzyme F420 [Johnson 2005]
Activators (+) in Methanocaldococcus jannaschii: coenzyme F420 [Johnson 2005]
KM in Methanocaldococcus jannaschii: 0.0122 mM for sulfite (within a sulfite concentration range of 0.0014-0.3 mM and with a fixed reduced coenzyme F420 concentration of 0.04 mM) [Johnson 2005]; 0.021 mM for reduced coenzyme F420 (at a fixed sulfite concentration of 0.29 mM and within a reduced coenzyme F420 concentration range of 0.004-0.06 mM) [Johnson 2005]
Specific activity in Methanocaldococcus jannaschii: 0.0013 µmol/min/mg (in 50 mM potassium phosphate buffer (pH 7), 0.044 mM reduced coenzyme F420, and 1.5 mM sodium sulfite, from cell extract) [Johnson 2005]; 0.0182 µmol/min/mg (in 50 mM potassium phosphate buffer (pH 7), 0.044 mM reduced coenzyme F420, and 1.5 mM sodium sulfite, after 14fold purification) [Johnson 2005]
Molecular weight in Methanocaldococcus jannaschii: 70000 Da (SDS-PAGE) [Johnson 2005]; 350000 Da (gel filtration) [Johnson 2005]
pH optimum in Methanocaldococcus jannaschii: 7 [Johnson 2005]
Temperature optimum in Methanocaldococcus jannaschii: 95 °C [Johnson 2005]
Purification in Methanocaldococcus jannaschii: phenyl-Sepharose chromatography, F420-Sepharose chromatography and QAE-Sephadex gel filtration [Johnson 2005]
Names used in Methanocaldococcus jannaschii: coenzyme F420-dependent sulfite reductase [Johnson 2005]; Fsr [Johnson 2005]; sulfite reductase [Johnson 2005]

Protein in Pisum sativum: cv. Fruebusch [Brunold 1989]; studied in [Krueger 1982a, Chi-Ham 2002]; SIR (Q75NZ0) (precursor) [Sekine 2007]
Natural substrates and products in Pisum sativum: sulfite + reduced ferredoxin -> hydrogen sulfide + oxidized ferredoxin + H2O [Brunold 1989]
Substrates and products in Pisum sativum: sulfite + reduced ferredoxin -> hydrogen sulfide + oxidized ferredoxin + H2O (PsSiR binds to both double-stranded and single-stranded DNA without significant sequence specificity. DNA binding does not affect the enzymatic activity of PsSiR, suggesting that ferredoxin and sulfite are accessible to SiR molecules within the nucleoids) [Sekine 2007]
Localisation in Pisum sativum: proplastid (in seedling roots) [Brunold 1989]; chloroplast nucleoid [Chi-Ham 2002]; chloroplast (the majority of SiR molecules colocalizes with nucleotids in pea chloroplasts. SiR plays an essential role in compacting nucleoids in plastids) [Sekine 2007]
Source tissue in Pisum sativum: seedling (5 day old, root, shoot) [Brunold 1989]; seedling [Chi-Ham 2002]
Subunits in Pisum sativum: ? * 68000, probably partially processed to a 63000 Da species, SDS-PAGE [Chi-Ham 2002]
Molecular weight in Pisum sativum: 68000 Da (? * 68000, probably partially processed to a 63000 Da species, SDS-PAGE) [Chi-Ham 2002]
Names used in Pisum sativum: ferredoxin:sulfite reductase [Sekine 2007]; PsSiR [Sekine 2007]

Protein in Allium cepa: Q8VWI4 (cultivars Kojak, Encore, W202A, and Texas Grano) [McManus 2012]
Natural substrates and products in Allium cepa: sulfite + reduced ferredoxin + H+ -> hydrogen sulfide + oxidized ferredoxin + H2O [McManus 2012]
Expression in Allium cepa: up-regulated (a significant increase in activity is observed in the leaves of the pungent cultivar Kojak in response to added sulfur but not in the less pungent cultivar Encore. In hydroponically-grown plants, levels of enzyme transcripts are significantly higher in the roots of sulfur-sufficient when compared with sulfur-deficient plants of the pungent cultivar W202A but not the less pungent cultivar Texas Grano 438. A higher level of enzyme activity is also observed in the sulfur-sufficient treatment in leaves of both cultivars before and after bulbing) [McManus 2012]
Localisation in Allium cepa: chloroplast [McManus 2012]
Source tissue in Allium cepa: leaf [McManus 2012]; root [McManus 2012]
Subunits in Allium cepa: x * 71000, SDS-PAGE [McManus 2012]; x * 71950, calculated from amino acid sequence [McManus 2012]
Molecular weight in Allium cepa: 71000 Da (x * 71000, SDS-PAGE) [McManus 2012]; 71950 Da (x * 71950, calculated from amino acid sequence) [McManus 2012]
Cloning in Allium cepa: expressed in Escherichia coli [McManus 2012]
Names used in Allium cepa: ferredoxin-sulfite reductase [McManus 2012]; SIR [McManus 2012]

Protein in Escherichia coli: studied in [Champier 2002]
Natural substrates and products in Escherichia coli: sulfite + 3 FMNH2 -> sulfide + 3 FMN + 3 H2O (sulfate assimilation pathway leading to the biosynthesis of organic sulfur compounds) [Champier 2002]
Substrates and products in Escherichia coli: SO32- + FMNH2 -> S2- + FMN + H2O [Champier 2002]
Cofactors in Escherichia coli: FMN [Champier 2002]
Source tissue in Escherichia coli: culture supernatant [Champier 2002]
Post-translational modification in Escherichia coli: no modification [Champier 2002]
Subunits in Escherichia coli: homooctamer (alpha8) [Champier 2002]
Molecular weight in Escherichia coli: 18000 Da (superdex-75 column, SDS-PAGE) [Champier 2002]; 20000 Da (native enzime, superdex-75 column) [Champier 2002]
Purification in Escherichia coli: ammonium sulfate precipitacion, filtration on a superdex-75 column [Champier 2002]
Names used in Escherichia coli: sulfite reductase (flavoprotein component) [Champier 2002]

Protein in Nicotiana benthamiana: studied in [Kang 2010]
Natural substrates and products in Nicotiana benthamiana: sulfite + reduced ferredoxin -> hydrogen sulfide + oxidized ferredoxin + H2O [Kang 2010]
Function in Nicotiana benthamiana: malfunction (depletion of the enzyme results in chloroplast ablation) [Kang 2010]; physiological function (the enzyme plays a role in chloroplast-nucleoid metabolism, plastid gene expression, and thylakoid membrane development) [Kang 2010]
Localisation in Nicotiana benthamiana: chloroplast [Kang 2010]
Source tissue in Nicotiana benthamiana: leaf [Kang 2010]
Subunits in Nicotiana benthamiana: x * 78090, calculated from amino acid sequence [Kang 2010]
Molecular weight in Nicotiana benthamiana: 78090 Da (x * 78090, calculated from amino acid sequence) [Kang 2010]
Cloning in Nicotiana benthamiana: expressed in Escherichia coli BL21(DE3) cells [Kang 2010]
Names used in Nicotiana benthamiana: SIR [Kang 2010]

Protein in Brassica rapa subsp. chinensis: var. Komatsuna [Koguchi 1988a]
Natural substrates and products in Brassica rapa subsp. chinensis: sulfite + reduced ferredoxin -> hydrogen sulfide + oxidized ferredoxin + H2O (assimilatory sulfate reduction) [Koguchi 1988a]
Substrates and products in Brassica rapa subsp. chinensis: sulfite + reduced ferredoxin -> hydrogen sulfide + oxidized ferredoxin + H2O [Koguchi 1988a]
Cofactors in Brassica rapa subsp. chinensis: siroheme [Koguchi 1988a]
Specific activity in Brassica rapa subsp. chinensis: 61.1 µmol/min/mg [Koguchi 1988a]
Source tissue in Brassica rapa subsp. chinensis: leaf [Koguchi 1988a]
Subunits in Brassica rapa subsp. chinensis: monomer (1 * 64000, SDS-PAGE) [Koguchi 1988a]
Molecular weight in Brassica rapa subsp. chinensis: 64000 Da (1 * 64000, SDS-PAGE) [Koguchi 1988a]; 70000 Da (100 mM potassium sulfate, gel filtration) [Koguchi 1988a]

Protein in Allium tuberosum: studied in [Takahashi 1996a, Takahashi 1996b]
Natural substrates and products in Allium tuberosum: sulfite + reduced ferredoxin -> hydrogen sulfide + oxidized ferredoxin + H2O [Takahashi 1996b]
Substrates and products in Allium tuberosum: enzyme activites of shoot and root increase by sulfate limitation in the early stage of growth [Takahashi 1996a]
Cofactors in Allium tuberosum: siroheme [Takahashi 1996b]
Source tissue in Allium tuberosum: seedling (root, shoot) [Takahashi 1996a]; leaf [Takahashi 1996b]
Subunits in Allium tuberosum: monomer (1 * 64000, SDS-PAGE) [Takahashi 1996b]
Molecular weight in Allium tuberosum: 64000 Da (1 * 64000, SDS-PAGE) [Takahashi 1996b]; 65000 Da (three isoenzymes, gel filtration) [Takahashi 1996b]

Protein in Neopyropia yezoensis: studied in [Koguchi 1989a]
Natural substrates and products in Neopyropia yezoensis: sulfite + reduced ferredoxin -> hydrogen sulfide + oxidized ferredoxin + H2O [Koguchi 1989a]
Cofactors in Neopyropia yezoensis: siroheme [Koguchi 1989a]
Specific activity in Neopyropia yezoensis: 100 µmol/min/mg [Koguchi 1989a]
Source tissue in Neopyropia yezoensis: thallus (fresh) [Koguchi 1989a]
Subunits in Neopyropia yezoensis: monomer (1 * 65000, SDS-PAGE) [Koguchi 1989a]
Molecular weight in Neopyropia yezoensis: 65000 Da (1 * 65000, SDS-PAGE) [Koguchi 1989a]; 70000 Da (100 mM potassium sulfate, gel filtration) [Koguchi 1989a]

Protein in Prochlorococcus marinus: A2C1J2, sir (A9BAS4), PMN2A_0162 (Q46LH4) [Campbell 2020]
Natural substrates and products in Prochlorococcus marinus: hydrogen sulfide + 6 oxidized ferredoxin [iron-sulfur] cluster + 3 H2O -> sulfite + 6 reduced ferredoxin [iron-sulfur] cluster + 6 H+ [Campbell 2020]
Cofactors in Prochlorococcus marinus: Ferredoxin (the enzyme can use its endogenous ferredoxin as well as the ferredoxin pssm2-Fd from its parasite myovirus P-SSM2. pssm2-Fd contains sequence features of host Fds, structure of the pssm2-Fd and structure comparisons, overview. Prochlorococcus marinus ferredoxin contains [4Fe-4S] centers, the myoviral ferredoxin contains [2Fe-2S] centers) [Campbell 2020]; when expressed in an Escherichia coli strain deficient in sulfite assimilation, pssm2-Fd complements bacterial growth when coexpressed with a Prochlorococcus marinus sulfite reductase, revealing that pssm2-Fd can transfer electrons to a host protein involved in nutrient assimilation. The high levels of structural similarity with cyanobacterial Fds and reactivity with a host sulfite reductase suggest that phage Fds evolved to transfer electrons to cyanobacterially encoded oxidoreductases. The phage Fds all localize to cluster VI, in close association with cyanobacterial Fds. Among the Fds in cluster VI, interactions with a range of oxidoreductases have been documented. Evaluation of the surface charge distribution of several different Fd and SIR structures [Campbell 2020]
Function in Prochlorococcus marinus: physiological function (the life cycle of Prochlorococcus marinus is influenced by viruses. Cyanophages that infect it have evolved genomes with as many as 327 open reading frames (ORFs). Viruses from three clades infect Prochlorococcus marinus, including T4-like myoviruses, T7-like podoviruses, and, less commonly, members of Siphoviridae. In some ecosystems, as many as 50% of cyanobacteria may be infected at any point in time. The sulfite reductase from Prochlorococcus marinus can utilize, besides its endogenous ferredoxin, also the phage ferredoxin, pssm2-Fd, from its parasite myovirus P-SSM2) [Campbell 2020]
Names used in Prochlorococcus marinus: SIR [Campbell 2020]; sulfite reductase [Campbell 2020]

Protein in Clostridium pasteurianum: studied in [Laishley 1971]
Natural substrates and products in Clostridium pasteurianum: sulfite + reduced ferredoxin -> hydrogen sulfide + oxidized ferredoxin + H2O [Laishley 1971]
Substrates and products in Clostridium pasteurianum: sulfite + reduced ferredoxin -> hydrogen sulfide + oxidized ferredoxin + H2O (ferredoxin can be partially replaced by benzyl viologen) [Laishley 1971]; sulfite + reduced ferredoxin -> hydrogen sulfide + oxidized ferredoxin + H2O (reduced methyl viologen as electron donor also) [Laishley 1971]
Specific activity in Clostridium pasteurianum: 0.0252 µmol/min/mg [Laishley 1971]
pH optimum in Clostridium pasteurianum: 7 (phosphate buffer) [Laishley 1971]

Protein in Hordeum vulgare: var. Sekitori No. 2 [Tamura 1979]
Natural substrates and products in Hordeum vulgare: sulfite + reduced ferredoxin -> hydrogen sulfide + oxidized ferredoxin + H2O [Tamura 1979]
Source tissue in Hordeum vulgare: root [Tamura 1979]
pH optimum in Hordeum vulgare: 8-8.5 (Tris-HCl buffer) [Tamura 1979]
Temperature optimum in Hordeum vulgare: 37 °C (enzyme assay) [Tamura 1979]

Protein in Arthrospira platensis OU-1: studied in [Koguchi 1988b, Koguchi 1989b]
Natural substrates and products in Arthrospira platensis OU-1: sulfite + reduced ferredoxin -> hydrogen sulfide + oxidized ferredoxin + H2O [Koguchi 1988b]
Substrates and products in Arthrospira platensis OU-1: S-sulfoglutathione + 6 reduced ferredoxin + 6 H+ -> glutathione persulfide + 6 oxidized ferredoxin + 3 H2O [Koguchi 1989b]; sulfite + reduced ferredoxin -> hydrogen sulfide + oxidized ferredoxin + H2O [Koguchi 1989b]

Protein in Megalodesulfovibrio gigas: studied in [Hall 1979]
Natural substrates and products in Megalodesulfovibrio gigas: sulfite + reduced ferredoxin -> hydrogen sulfide + oxidized ferredoxin + H2O [Hall 1979]
Cofactors in Megalodesulfovibrio gigas: siroheme (in the high-spin Fe3+ state) [Hall 1979]
Metals and ions in Megalodesulfovibrio gigas: 4Fe-4S (two clusters per molecule) [Hall 1979]

Protein in Clostridium pasteurianum W5: studied in [Laishley 1971]
Natural substrates and products in Clostridium pasteurianum W5: sulfite + reduced ferredoxin -> hydrogen sulfide + oxidized ferredoxin + H2O [Laishley 1971]
Substrates and products in Clostridium pasteurianum W5: sulfite + reduced ferredoxin -> hydrogen sulfide + oxidized ferredoxin + H2O (ferredoxin can be partially replaced by benzyl viologen) [Laishley 1971]; sulfite + reduced ferredoxin -> hydrogen sulfide + oxidized ferredoxin + H2O (reduced methyl viologen as electron donor also) [Laishley 1971]

Protein in Archaeoglobus fulgidus: DSM 4304T [Schiffer 2008]
Crystal structure in Archaeoglobus fulgidus: hanging-drop method, crystal structure of the dSir (alphabeta)2 core complex at 2.0 A resolution [Schiffer 2008]
Names used in Archaeoglobus fulgidus: dissimilatory sulfite reductase [Schiffer 2008]; dSiR [Schiffer 2008]

Protein in Synechococcus elongatus FACHB-805 / Synechococcus elongatus PCC 7942: sir (P30008) (i.e. Anacystis nidulans R2) [Walters 2018]
Natural substrates and products in Synechococcus elongatus FACHB-805 / Synechococcus elongatus PCC 7942: hydrogen sulfide + 6 oxidized ferredoxin [iron-sulfur] cluster + 3 H2O -> sulfite + 6 reduced ferredoxin [iron-sulfur] cluster + 6 H+ [Walters 2018]
Substrates and products in Synechococcus elongatus FACHB-805 / Synechococcus elongatus PCC 7942: hydrogen sulfide + 6 oxidized ferredoxin I [iron-sulfur] cluster + 3 H2O -> sulfite + 6 reduced ferredoxin I [iron-sulfur] cluster + 6 H+ [Walters 2018]; hydrogen sulfide + 6 oxidized methyl viologen [iron-sulfur] cluster + 3 H2O -> sulfite + 6 reduced methyl viologen [iron-sulfur] cluster + 6 H+ [Walters 2018]

Protein in Mycobacterium tuberculosis H37Rv: sir (P9WJ03) [Schnell 2005]
Substrates and products in Mycobacterium tuberculosis H37Rv: NirA has a pronounced preference for sulfite over nitrite as substrate [Schnell 2005]; sulfite + methyl viologen -> sulfide + ? [Schnell 2005]

Protein in Cyanidioschyzon merolae 10D: CYME_CMJ117C (M1URK1), CYME_CMG021C (M1V771) (CYME_CMJ117C (M1URK1): isoform SiRA; CYME_CMG021C (M1V771): isoform SiRB) [Sekine 2017]
Substrates and products in Cyanidioschyzon merolae 10D: enzyme additionally shows activity of nitrite reductase, EC 1.7.7.1 [Sekine 2017]; sulfite + reduced ferredoxin + H+ -> hydrogen sulfide + oxidized ferredoxin + H2O [Sekine 2017]

Protein in Megalodesulfovibrio gigas No. 9332: studied in [Hall 1979]
Natural substrates and products in Megalodesulfovibrio gigas No. 9332: sulfite + reduced ferredoxin -> hydrogen sulfide + oxidized ferredoxin + H2O [Hall 1979]

Protein in Prochlorococcus marinus MIT 9211: sir (A9BAS4) [Campbell 2020]
Natural substrates and products in Prochlorococcus marinus MIT 9211: hydrogen sulfide + 6 oxidized ferredoxin [iron-sulfur] cluster + 3 H2O -> sulfite + 6 reduced ferredoxin [iron-sulfur] cluster + 6 H+ [Campbell 2020]

Protein in Prochlorococcus marinus NATL1A: A2C1J2 [Campbell 2020]
Natural substrates and products in Prochlorococcus marinus NATL1A: hydrogen sulfide + 6 oxidized ferredoxin [iron-sulfur] cluster + 3 H2O -> sulfite + 6 reduced ferredoxin [iron-sulfur] cluster + 6 H+ [Campbell 2020]

Protein in Prochlorococcus marinus NATL2A: PMN2A_0162 (Q46LH4) [Campbell 2020]
Natural substrates and products in Prochlorococcus marinus NATL2A: hydrogen sulfide + 6 oxidized ferredoxin [iron-sulfur] cluster + 3 H2O -> sulfite + 6 reduced ferredoxin [iron-sulfur] cluster + 6 H+ [Campbell 2020]

References:
[Koguchi 1989a] Koguchi, O.; Tamura, G. Isolation and partial characterization of homogeneous ferredoxin-sulfite reductase from a red alga, Porphyra yezoensis (1989), Agric. Biol. Chem., 53, 1653-1662.
[Koguchi 1988a] Koguchi, O.; Takahashi, H.; Tamura, G. Purification and partial characterization of ferredoxin-sulfite reductase from rape leaves (1988), Agric. Biol. Chem., 52, 1867-1868.
[Koguchi 1988b] Koguchi, O.; Tamura, G. Ferredoxin-sulfite reductase from a cyanobacterium, Spirulina platensis (1988), Agric. Biol. Chem., 52, 373-380.
[Brunold 1989] Brunold, C.; Suter, M. Localization of enzymes of assimilatory sulfate reduction in pea roots (1989), Planta, 179, 228-234.
[Koguchi 1989b] Koguchi, O.; Tamura, G. Reduction of S-sulfoglutathione by cyanobacterial ferredoxin-sulfite reductase (1989), Agric. Biol. Chem., 53, 783-788.
[Krueger 1982a] Krueger, R.J.; Siegel, L.M. Evidence for siroheme-Fe4S4 interaction in spinach ferredoxin-sulfite reductase (1982), Biochemistry, 21, 2905-2909.
[Hall 1979] Hall, M.H.; Prince, R.H.; Cammack, R. EPR spectroscopy of the iron-sulphur cluster and sirohaem in the dissimilatory sulphite reductase (desulphoviridin) from Desulphovibrio gigas (1979), Biochim. Biophys. Acta, 581, 27-33.
[Tamura 1979] Tamura, G.; Hosoi, T. The occurrence of ferredoxin-sulfite reductase in barley roots (1979), Agric. Biol. Chem., 43, 1601-1602.
[Laishley 1971] Laishley, L.E.J.; Lin, P.M.; Peck, H.D. A ferredoxin-linked sulfite reductase from Clostridium pasteurianum (1971), Can. J. Microbiol., 17, 889-895.
[Takahashi 1996a] Takahashi, S.; Yip, W.C.; Matsugami, T.; Tamura, G. Effect of sulfur and nitrogen nutrition on derepression of ferredoxin-sulfite reductase in leek seedlings (1996), J. Plant Res., 109, 363-368.
[Takahashi 1996b] Takahashi, S.; Yoshida, Y.; Tamura, G. Purification and characterization of ferredoxin-sulfite reductases from leek (Allium tuberosum) leaves (1996), J. Plant Res., 109, 45-52.
[Chi-Ham 2002] Chi-Ham, C.L.; Keaton, M.A.; Cannon, G.C.; Heinhorst, S. The DNA-compacting protein DCP68 from soybean chloroplasts is ferredoxin:sulfite reductase and co-localizes with the organellar nucleoid (2002), Plant Mol. Biol., 49, 621-631.
[Champier 2002] Champier, L.; Sibille, N.; Bersch, B.; Brutscher, B.; Blackledge, M.; Coves, J. Reactivity, secondary structure, and molecular topology of the Escherichia coli sulfite reductase flavodoxin-like domain (2002), Biochemistry, 41, 3770-3780.
[Schnell 2005] Schnell, R.; Sandalova, T.; Hellman, U.; Lindqvist, Y.; Schneider, G. Siroheme- and [Fe4-S4]-dependent NirA from Mycobacterium tuberculosis is a sulfite reductase with a covalent Cys-Tyr bond in the active site (2005), J. Biol. Chem., 280, 27319-27328.
[Johnson 2005] Johnson, E.F.; Mukhopadhyay, B. A new type of sulfite reductase, a novel coenzyme F420-dependent enzyme, from the methanarchaeon Methanocaldococcus jannaschii (2005), J. Biol. Chem., 280, 38776-38786.
[Sekine 2007] Sekine, K.; Fujiwara, M.; Nakayama, M.; Takao, T.; Hase, T.; Sato, N. DNA binding and partial nucleoid localization of the chloroplast stromal enzyme ferredoxin:sulfite reductase (2007), FEBS J., 274, 2054-2069.
[Schiffer 2008] Schiffer, A.; Parey, K.; Warkentin, E.; Diederichs, K.; Huber, H.; Stetter, K.O.; Kroneck, P.M.; Ermler, U. Structure of the dissimilatory sulfite reductase from the hyperthermophilic archaeon Archaeoglobus fulgidus (2008), J. Mol. Biol., 379, 1063-1074.
[McManus 2012] McManus, M.T.; Joshi, S.; Searle, B.; Pither-Joyce, M.; Shaw, M.; Leung, S.; Albert, N.; Shigyo, M.; Jakse, J.; Havey, M.J.; McCallum, J. Genotypic variation in sulfur assimilation and metabolism of onion (Allium cepa L.) III. Characterization of sulfite reductase (2012), Phytochemistry, 83, 34-42.
[Kang 2010] Kang, Y.W.; Lee, J.Y.; Jeon, Y.; Cheong, G.W.; Kim, M.; Pai, H.S. In vivo effects of NbSiR silencing on chloroplast development in Nicotiana benthamiana (2010), Plant Mol. Biol., 72, 569-583.
[Sekine 2017] Sekine, K.; Moriyama, T.; Kim, J.; Hase, T.; Sato, N. Characterization of two ferredoxin-dependent sulfite reductases having different substrate specificity in the red alga Cyanidioschyzon merolae (2017), J. Biochem., 162, 37-43 .
[Walters 2018] Walters, K.A.; Golbeck, J.H. Expression, purification and characterization of an active C491G variant of ferredoxin sulfite reductase from Synechococcus elongatus PCC 7942 (2018), Biochim. Biophys. Acta, 1859, 1096-1107 .
[Campbell 2020] Campbell, I.; Olmos, J.J.; Xu, W.; Kahanda, D.; Atkinson, J.; Sparks, O.; Miller, M.; Phillips, G.J.; Bennett, G.; Silberg, J. Prochlorococcus phage ferredoxin structural characterization and electron transfer to cyanobacterial sulfite reductases (2020), J. Biol. Chem., 295, 10610-10623 .